Curated chemical-gene interactions, Comparative Toxicogenomics Database
Organism: Rattus norvegicus

Effects on cell and tissue processes:
- the compound inhibits the reaction [Nicotine results in increased learning] (PMID 28395994)
- the compound inhibits the reaction [Nicotine results in increased long-term synaptic potentiation], in Hippocampus, Dentate Gyrus (PMID 28395994)
- the compound inhibits the reaction [Nicotine results in increased memory] (PMID 28395994)

Compound: beta-thujone (MeSH C005790)
